NXT2 (nuclear transport factor 2-like export factor 2)
Signalling relations curated in SPIKE. Organism: Homo sapiens.

- Interacts with: NXF3 (IP) [PMID 16189514]; NXF2 (IP) [PMID 16189514]; NXF1 (IP) [PMID 16713569]